Mta1: innate immunity interactions
Curated in InnateDB. Organism: Mus musculus.

- Mta1 interacts with Myd88 (transcriptional regulation). chromatin immunoprecipitation assay, macrophage, ascites, PMID 20702415